Lipid IV(A) biosynthesis in Helicobacter pylori (strain Shi470)

Class: Glycolipid biosynthesis

Sub-pathway: lipid IV(A) from (3R)-3-hydroxytetradecanoyl-[acyl-carrier-protein] and UDP-N-acetyl-alpha-D-glucosamine
Step 1 of 6: Acyl-[acyl-carrier-protein]--UDP-N-acetylglucosamine O-acyltransferase, gene lpxA (HPSH_07115), UniProt B2UVD9, EC 2.3.1.129
  a (3R)-hydroxyacyl-[ACP] + UDP-N-acetyl-alpha-D-glucosamine = a UDP-3-O-[(3R)-3-hydroxyacyl]-N-acetyl-alpha-D-glucosamine + holo-[ACP] [RHEA:67812]
  Location: Cytoplasm
  Function: Involved in the biosynthesis of lipid A, a phosphorylated glycolipid that anchors the lipopolysaccharide to the outer membrane of the cell.
  Evidence for the pathway: by sequence model
